Organism: Pseudomonas aeruginosa PAO1
Source: PAMDB

Proteins:
Cardiolipin synthase (cls, PA5394); Phosphatidylglycerophosphatase A (pgpA, PA4050); CDP-diacylglycerol--glycerol-3-phosphate 3-phosphatidyltransferase (pgsA, PA2584)

Metabolites:
Hydrogen ion; Water; phosphate; Glycerol; sn-glycerol 3-phosphate; CMP

Pathway: cardiolipin biosynthesis I (PWY-5668)